Organism: Streptococcus pneumoniae serotype 4 (strain ATCC BAA-334 / TIGR4)

Sub-pathway: 2-amino-4-hydroxy-6-hydroxymethyl-7,8-dihydropteridine diphosphate from 7,8-dihydroneopterin triphosphate
Step 3 of 4: Bifunctional folate synthesis protein, gene sulD (SP_0292), UniProt P22291, EC 4.1.2.25, 2.7.6.3
  7,8-dihydroneopterin = 6-hydroxymethyl-7,8-dihydropterin + glycolaldehyde [RHEA:10540] PMID:8385663
  6-hydroxymethyl-7,8-dihydropterin + ATP = (7,8-dihydropterin-6-yl)methyl diphosphate + AMP + H(+) [RHEA:11412] PMID:2168367, PMID:8385663
Step 4 of 4: Bifunctional folate synthesis protein, gene sulD (SP_0292), UniProt P22291, EC 4.1.2.25, 2.7.6.3
  7,8-dihydroneopterin = 6-hydroxymethyl-7,8-dihydropterin + glycolaldehyde [RHEA:10540] PMID:8385663
  6-hydroxymethyl-7,8-dihydropterin + ATP = (7,8-dihydropterin-6-yl)methyl diphosphate + AMP + H(+) [RHEA:11412] PMID:2168367, PMID:8385663
  Function: Catalyzes two sequential steps of tetrahydrofolate biosynthesis, the conversion of 7,8-dihydroneopterin to 6-hydroxymethyl-7,8-dihydropterin diphosphate.

Sub-pathway: 7,8-dihydrofolate from 2-amino-4-hydroxy-6-hydroxymethyl-7,8-dihydropteridine diphosphate and 4-aminobenzoate
Step 1 of 2: Dihydropteroate synthase, gene sulA (SP_0289), UniProt P05382, EC 2.5.1.15
  (7,8-dihydropterin-6-yl)methyl diphosphate + 4-aminobenzoate = 7,8-dihydropteroate + diphosphate [RHEA:19949]
  Cofactors: Mg(2+)
  Function: Catalyzes the condensation of para-aminobenzoate (pABA) with 6-hydroxymethyl-7,8-dihydropterin diphosphate (DHPt-PP) to form 7,8-dihydropteroate (H2Pte), the immediate precursor of folate derivatives.

Sub-pathway: 5,6,7,8-tetrahydrofolate from 7,8-dihydrofolate
Step 1 of 1: Dihydrofolate reductase, gene dhfR (SP_1571), UniProt Q54801, EC 1.5.1.3
  (6S)-5,6,7,8-tetrahydrofolate + NADP(+) = 7,8-dihydrofolate + NADPH + H(+) [RHEA:15009]
  Function: Key enzyme in folate metabolism. Catalyzes an essential reaction for de novo glycine and purine synthesis, and for DNA precursor synthesis (By similarity).

Pathway: tetrahydrofolate biosynthesis (cofactor biosynthesis) in Streptococcus pneumoniae serotype 4 (strain ATCC BAA-334 / TIGR4).
